MNXR179130: O-succinylbenzoate-CoA synthase

Reaction: 2-succinylbenzoate (MNXM1212) + 2 H(+) (MNXM1) + H2O (WATER) = (1S,6R)-2-succinyl-6-hydroxycyclohexa-2,4-diene-1-carboxylic acid (MNXM162721)
Mass and charge balanced.
Compounds:
- 2-succinylbenzoate (MNXM1212; chebi:18325), C11H8O5, charge -2, SMILES O=C([O-])CCC(=O)C1=C(C(=O)[O-])C=CC=C1
- H(+) (MNXM1; mnx:PROTON), H, charge 1, SMILES [H+]
- H2O (WATER; mnx:WATER), H2O, charge 0, SMILES [H]O[H]
- (1S,6R)-2-succinyl-6-hydroxycyclohexa-2,4-diene-1-carboxylic acid (MNXM162721; chebi:1277), C11H12O6, charge 0, SMILES O=C(O)CCC(=O)C1=CC=C[C@@H](O)[C@H]1C(=O)O

The same reaction in each source database:
- ModelSEED rxn30062 (O-succinylbenzoate-CoA synthase; O-SUCCINYLBENZOATE-COA-SYN-RXN; SUCBZS): (1S,6R)-2-succinyl-6-hydroxy-2,4-cyclohexadiene-1-carboxylate = H2O + Succinylbenzoate
- ModelSEED rxn30741 (O-SUCCINYLBENZOATE-COA-SYN-RXN; O-succinylbenzoate-CoA synthase; reac_532): (1S,6R)-2-succinyl-6-hydroxy-2,4-cyclohexadiene-1-carboxylate = H2O + Succinylbenzoate
